Fatty acid biosynthesis in Wolbachia sp. subsp. Brugia malayi (strain TRS)

Class: Lipid metabolism

Member: Beta-ketoacyl-[acyl-carrier-protein] synthase III, gene fabH (Wbm0614), UniProt Q5GS22, EC 2.3.1.180
  malonyl-[ACP] + acetyl-CoA + H(+) = 3-oxobutanoyl-[ACP] + CO2 + CoA [RHEA:12080]
  Location: Cytoplasm
  Evidence for the pathway: by sequence model
